MN1: pathway-derived functional interactions
Reactome functional interaction network. Organism: Homo sapiens.

- MN1 is acted on by [expression control] ESR1.